ultidrug efflux transporter / bile salt:H+ antiporter / Na+:H+ antiporter / K+:H+ antiporter (multidrug efflux transporter / bile salt:H+ antiporter / Na+:H+ antiporter / K+:H+ antiporter, mdtM, UniProt P39386)

Organism: Escherichia coli K-12

Transport
Deoxycholic acid: Periplasmic Space <= Cytosol; Hydrogen Ion: Periplasmic Space => Cytosol; transporter in Inner Membrane

Function
Confers resistance to acriflavine, chloramphenicol, norfloxacin, ethidium bromide and TPP.